Protein lipoylation via endogenous pathway in Cereibacter sphaeroides (strain KD131 / KCTC 12085) (Rhodobacter sphaeroides)

Class: Protein modification

Sub-pathway: protein N(6)-(lipoyl)lysine from octanoyl-[acyl-carrier-protein]
Step 2 of 2: Lipoyl synthase, gene lipA (RSKD131_1089), UniProt B9KSE2, EC 2.8.1.8
  [[Fe-S] cluster scaffold protein carrying a second [4Fe-4S](2+) cluster] + N(6)-octanoyl-L-lysyl-[protein] + 2 oxidized [2Fe-2S]-[ferredoxin] + 2 S-adenosyl-L-methionine + 4 H(+) = [[Fe-S] cluster scaffold protein] + N(6)-[(R)-dihydrolipoyl]-L-lysyl-[protein] + 4 Fe(3+) + 2 hydrogen sulfide + 2 5'-deoxyadenosine + 2 L-methionine + 2 reduced [2Fe-2S]-[ferredoxin] [RHEA:16585]
  Cofactors: [4Fe-4S] cluster
  Location: Cytoplasm
  Function: Catalyzes the radical-mediated insertion of two sulfur atoms into the C-6 and C-8 positions of the octanoyl moiety bound to the lipoyl domains of lipoate-dependent enzymes, thereby converting the octanoylated domains into lipoylated derivatives.
  Evidence for the pathway: by sequence model
